MNXR165773: glycine--tRNA ligase

Reaction: tRNA(Gly) (MNXM1091274) + glycine (MNXM29) + ATP (MNXM3) = diphosphate (MNXM11) + AMP (MNXM728294) + Glycyl-tRNA(Gly) (MNXM741182)
Not balanced or not checked.
Compounds:
- tRNA(Gly) (MNXM1091274; rheaG:9664)
- glycine (MNXM29; chebi:57305), C2H5NO2, charge 0, SMILES [NH3+]CC(=O)[O-]
- ATP (MNXM3; chebi:30616), C10H12N5O13P3, charge -4, SMILES NC1=NC=NC2=C1N=CN2[C@@H]1O[C@H](COP(=O)([O-])OP(=O)([O-])OP(=O)([O-])[O-])[C@@H](O)[C@H]1O
- diphosphate (MNXM11; chebi:33019), HO7P2, charge -3, SMILES [H]OP(=O)([O-])OP(=O)([O-])[O-]
- AMP (MNXM728294; chebi:456215), C10H12N5O7P, charge -2, SMILES NC1=NC=NC2=C1N=CN2[C@@H]1O[C@H](COP(=O)([O-])[O-])[C@@H](O)[C@H]1O
- Glycyl-tRNA(Gly) (MNXM741182; biggM:glytrna), C12H15N6O4*, charge 0, SMILES [*]CC1OC(N2C=NC3=C2N=CN=C3N)C(OC(=O)CN)C1O
EC numbers: 6.1.1.14 (glycine--tRNA ligase)

The same reaction in each source database:
- Rhea 16013: tRNA(Gly) + glycine + ATP = glycyl-tRNA(Gly) + AMP + diphosphate
